Text mining of the figure suggests these Homo sapiens genes: BMPR2, SMAD5, SMAD1, SMAD4

Caption: Development of opto-BMP system. (A) Schematic representation of the optogenetic BMP (optoBMP) system. (B) Vector illustrations of the (top) optogenetic BMP receptors and (bottom) SMAD1/5/8 response element reporter (BRE). Optogenetic receptors were designed as follows: the cytoplasmic region of either BMPR1B/ALK6 or BMPR2 was inserted between a myristoylation signal peptide and the light oxygen voltage (LOV) domain. A hemeagglutinin (HA) tag is located at the C-terminus. Optogenetic receptors were then inserted into a doxycycline inducible second generation lentiviral backbone vector with distinct fluorescent protein markers.
Paper: Optogenetic Control of the BMP Signaling Pathway. Paul A. Humphreys, et al. ACS Synth Biol. 2020 Nov 20;9(11):3067-3078. PMC7927147, F1
Pathway figure: Development of opto-BMP system
